Organism: Homo sapiens
Source: CollecTRI2
Regulator class: DNA-binding transcription factor
Content: signed links from curated resources and from text mining of abstracts (ExTRI2); counts in brackets are statements of an increase or a decrease

Activated targets (8):
- CCND1 (cyclin D1): ExTRI2; PMID 33732001
- FOXP3 (forkhead box P3): ExTRI2; PMID 18728284
- MTOR (mechanistic target of rapamycin kinase): ExTRI2; PMID 34881695
- ALB (albumin): GEREDB; PMID 16206505
- PIK3R2 (phosphoinositide-3-kinase regulatory subunit 2): ExTRI2 (2 up, 0 down); PMID 31551414
- SLC7A5 (solute carrier family 7 member 5): ExTRI2; PMID 29241574
- PIK3CA (phosphatidylinositol-4,5-bisphosphate 3-kinase catalytic subunit alpha): ExTRI2 (2 up, 0 down); PMID 31551414
- RHOXF1 (Rhox homeobox family member 1): ExTRI2; PMID 26258622

Repressed targets (13):
- HOXB8 (homeobox B8): ExTRI2, GEREDB (1 up, 1 down); PMID 18728284
- HOXB3 (homeobox B3): ExTRI2, GEREDB (1 up, 1 down); PMID 18728284
- KIT (KIT proto-oncogene, receptor tyrosine kinase): ExTRI2; PMID 34818550
- PTGS2 (prostaglandin-endoperoxide synthase 2): GEREDB; PMID 19366832
- AKT1 (AKT serine/threonine kinase 1): GEREDB; PMID 19366832
- GSK3B (glycogen synthase kinase 3 beta): GEREDB; PMID 19366832
- IGF1 (insulin like growth factor 1): GEREDB; PMID 19906067
- ACTG2 (actin gamma 2, smooth muscle): GEREDB; PMID 19906067
- IGF1R (insulin like growth factor 1 receptor): GEREDB; PMID 19366832, 19906067
- HOXB5 (homeobox B5): ExTRI2, GEREDB (1 up, 1 down); PMID 18728284
- KITLG (KIT ligand): ExTRI2; PMID 28207192, 34818550
- IGF2 (insulin like growth factor 2): GEREDB; PMID 19906067
- HOXB6 (homeobox B6): ExTRI2, GEREDB (1 up, 1 down); PMID 18728284

Targets with no sign in the literature, given a positive sign by the database's default rules (5):
- AMH (anti-Mullerian hormone): ExTRI2; PMID 28207192
- CYP26B1 (cytochrome P450 family 26 subfamily B member 1): ExTRI2; PMID 28207192
- GDNF (glial cell derived neurotrophic factor): ExTRI2; PMID 28207192
- GJA1 (gap junction protein alpha 1): ExTRI2; PMID 28207192
- INHA (inhibin subunit alpha): ExTRI2; PMID 28207192

Regulator: ARID4B (AT-rich interaction domain 4B)
